Pathway figure: Leptin receptor isoforms and intracellular signaling
Paper: The Role of the Adipokine Leptin in Immune Cell Function in Health and Disease. Kaitlin Kiernan, et al. Front Immunol. 2020;11:622468. PMC7878386, F1
Possible Homo sapiens genes, matched automatically to the figure's text: JAK2, GRB2, IRS1, IRS2, SOCS3, STAT3

Caption: Leptin receptor isoforms and intracellular signaling. (A) Leptin receptor is composed of an extracellular domain, a transmembrane domain, and a cytoplasmic domain. All variants of the leptin receptor include the extracellular domain. The extracellular domain is composed of several protein motifs: the N terminal domain (NTD), two cytokine receptor homology (CRH) domains that make up the leptin binding site, an immunoglobulin-like domain (IGD), and two fibronectin type 3 (FN III) domains. The cytoplasmic domain of leptin receptor varies between isoforms. LRb, the long form receptor, includes two box domains and several tyrosine residues important for leptin receptor signaling. The other leptin receptor variants are labeled LRa, LRc, LRd, LRf and they all have the complete extracellular binding domain, but their intracellular tails differ; however, they all contain the two box domains. There is also a soluble form of leptin receptor in both humans and mice called LRe. In mice, LRe is directly secreted, while in humans, LRe is generated by ectodomain shedding (metalloproteases cut the receptor off the surface). (B) Leptin receptor isoforms are generated by alternative splicing or processing at the cell membrane. The long form of leptin receptor, also known as LRb, is the only known receptor variant that is capable of signaling through the JAK-STAT pathway. LRb has a long intracellular tail that includes several tyrosine residues that are phosphorylated for signal transduction by JAK2. LRb signaling primarily occurs through the JAK2/STAT3 pathway, with STAT3 translocating to the nucleus to modify gene expression. LRb also signals through the PI3K/Akt pathway and the MAPK pathway. These pathways in immune cells have been shown to lead to metabolic and functional changes, which could account for the pleiotropic effects of leptin on different immune cell types (–).
